solute carrier family 30 (zinc transporter), member 2
KEGG ortholog K14689
Symbol: SLC30A2, ZNT2

Diseases:
  Transient neonatal zinc deficiency (H01925)

Functional classification:
  KEGG Orthology (KO) > Brite Hierarchies > Protein families: signaling and cellular processes > Transporters
  Transporters > Solute carrier family (SLC) > SLC30: Zinc efflux transporter

Genes in model organisms:
  Homo sapiens (human): SLC30A2
  Mus musculus (house mouse): Slc30a2
  Drosophila melanogaster (fruit fly): ZnT41F, ZnT33D, ZnT35C
  Caenorhabditis elegans (nematode): cdf-2, ttm-1
  Arabidopsis thaliana (thale cress): MTPB1, ZAT, MTPA2, MTPA1
  Rattus norvegicus (rat): Slc30a2
  Danio rerio (zebrafish): slc30a2
  Oryza sativa japonica (Japanese rice): MTP1

Cross-references:
  GO: 0005385
  TC: 2.A.4.3.1 2.A.4.3.4

References:
  Palmiter RD and Huang L. Efflux and compartmentalization of zinc by members of the SLC30 family of solute carriers. Pflugers Arch 447:744-51 (2004) doi:10.1007/s00424-003-1070-7
